Pathway figure: IFN signal transduction cascade and defects in this pathway
Paper: Chapter 7 IFN Inducibility of Major Histocompatibility Antigens in Tumors. Barbara Seliger, et al. Adv Cancer Res. 2008;101:249-276. PMC7125809, F1
Candidate Homo sapiens genes, from OCR of the figure and alias matching: IFNG, IFNAR1, IFNGR1, IFNGR2, SOCS1, JAK2, JAK1, TYK2, IRF9, PIAS1
Candidate Mus musculus genes, from OCR of the figure and alias matching: Ifng, Ifnar1, Ifnar2, Ifngr1, Ifngr2, Socs1, Jak2, Jak1, Tyk2, Stat1, Stat2, Irf9, Pias1

Caption: IFN signal transduction cascade and defects in this pathway. The type I and type II receptors are transmembrane glycoproteins whose extracellular domains serve as IFN‐binding sites, whereas their cytoplasmic domains associate with members of the JAK kinase family and initiate signal transmission (). Upon binding to their specific receptors both type I and type II IFNs induce a number of signal transduction cascades, which involve the phosphorylation of various components such as TYK2, JAKs, and STATs. After recruitment to the receptor, STATs become phosphorylated, form homo‐ or heterodimers, and migrate to the nucleus to bind to specific sequences in the promoter of target genes. Type I IFN‐induced signaling then induces homodimerization of STAT1 and heterodimerization of STAT1 and STAT2. STAT1 and STAT2 associate with the cytosolic transcription factor IFN‐regulatory factor 9 (IRF9), forming a trimeric complex known as IFN‐stimulated gene factor 3 (ISGF3) and activates transcription by binding to the ISREs. Type II IFN associates kinases, JAK1 and JAK 2 phosphorylate STAT1, which then forms homodimers, translocates to the nucleus, and activates transcription by binding to the GAS sequences. IFN‐mediated signaling is controlled by several mechanisms including dephosphorylation of IFN‐γR1, JAK1, and STAT1 (mediated by SH2‐domain‐containing protein tyrosine phosphatase 2, SHP2), inhibition of the JAKs (mediated by suppressor of cytokine signaling 1, SOCS1), proteasomal degradation of the JAKs, and inhibition of STAT1 (mediated by protein inhibitor of activated STAT1, PIAS1).
